YARS2 (tyrosyl-tRNA synthetase 2, mitochondrial)
Signalling relations curated in SPIKE. Organism: Homo sapiens.

Interacts with: CDC20 (Y2H) [PMID 17145710, 17353931]